Curated chemical-gene interactions, Comparative Toxicogenomics Database
Organism: organism not stated

The compound results in decreased activity of protein:
- TBXAS1 (PMID 2704033)

Compound: dazoxiben (MeSH C029166)
